RPS7: pathway-derived functional interactions
Reactome functional interaction network. Organism: Homo sapiens.

RPS7 acts on [activation, same complex, shared input] BMS1, DCAF13, DDX47, DDX49, DDX52, DHX37, EMG1, FBL, IMP3, IMP4, KRR1, MPHOSPH10, NOC4L, NOP14, NOP56, NOP58, PDCD11, PWP2, RCL1, RRP9, SNU13, TBL3, UTP11, UTP14A, UTP20, UTP25, UTP3, UTP6, WDR3, WDR36, WDR46.
RPS7 acts on [catalysis, same complex, shared input] EEF1A1, EIF2S1, EIF2S2, EIF2S3.
RPS7 acts on and is acted on by [activation, same complex, shared input] NOL6, RRP36, RRP7A, UTP18.
RPS7 acts on and is acted on by [catalysis, same complex, same reaction, shared input] RPS11, RPS13, RPS15A, RPS16, RPS23, RPS24, RPS27, RPS28, RPS3A, RPS5, RPS8.
RPS7 acts on and is acted on by [catalysis, same complex, shared input] FAU, RPL10, RPL10A, RPL11, RPL12, RPL13, RPL13A, RPL14, RPL15, RPL17, RPL18, RPL18A, RPL19, RPL21, RPL22, RPL23, RPL23A, RPL24, RPL26, RPL27, RPL27A, RPL28, RPL29, RPL3, RPL30, RPL31, RPL32, RPL34, RPL35, RPL35A, RPL36, RPL36A, RPL37, RPL37A, RPL38, RPL39, RPL4, RPL41, RPL5, RPL6, RPL7, RPL7A, RPL8, RPL9, RPLP0, RPLP1, RPLP2, RPS10, RPS12, RPS14, RPS15, RPS17, RPS18, RPS19, RPS2, RPS20, RPS21, RPS25, RPS26, RPS27A, RPS29, RPS3, RPS4X, RPS4Y1, RPS6, RPS9, RPSA, UBA52.
RPS7 is acted on by [activation, catalysis] EXOSC10, EXOSC5, MTREX, XRN2.
RPS7 is acted on by [activation, same complex, shared input] CSNK1D, CSNK1E, HEATR1, NOL11, UTP15, UTP4, WDR43, WDR75.
RPS7 is acted on by [activation, shared input] EIF5.
RPS7 is acted on by [activation] BOP1, BUD23, DNAJC3, GRSF1, NCL, NOL12, RBM28, RRP1.
RPS7 is acted on by [catalysis, same complex, shared input] NOB1, SECISBP2.
RPS7 is acted on by [catalysis] C1D, EXOSC1, EXOSC2, EXOSC3, EXOSC4, EXOSC6, EXOSC7, EXOSC8, EXOSC9, MPHOSPH6, SEC11A, SEC11C, SPCS1, SPCS2, SPCS3.
RPS7 is acted on by [expression control] TAF1.
RPS7 is functionally linked, without direction, to [same complex, shared input] CASC3, DDOST, EEFSEC, EIF1AX, EIF3A, EIF3B, EIF3C, EIF3D, EIF3E, EIF3F, EIF3G, EIF3H, EIF3I, EIF3J, EIF3K, EIF3L, EIF3M, EIF4A1, EIF4A2, EIF4A3, EIF4B, EIF4E, EIF4G1, EIF4H, EIF5B, ETF1, FCF1, GSPT1, GSPT2, IMPACT, MAGOH, MAGOHB, NCBP1, NCBP2, PABPC1, PPP2CA, PPP2R1A, PPP2R2A, RBM8A, RNPS1, RPN1, RPN2, SEC61B, SEC61G, SMG1, SMG5, SMG6, SMG7, SMG8, SMG9, SRP14, SRP19, SRP54, SRP68, SRP72, SRP9, SRPRA, SRPRB, SSR1, SSR2, SSR3, SSR4, TRAM1, UPF1, UPF2, UPF3A, UPF3B.
RPS7 is functionally linked, without direction, to [same complex] BYSL, EIF2AK4, GCN1, LTV1, PNO1, RIOK1, RIOK2, RPP14, RPP21, RPP25, RPP30, RPP38, RPP40, TSR1.
RPS7 is functionally linked, without direction, to [same reaction] FTSJ3, NIP7, RPS27L.
RPS7 is functionally linked, without direction, to [shared input] DCP1A, EEF2, PNRC2, RIOK3.